Relations of Homo sapiens DVL1 in INOH, through Pathway Commons
Pathway Commons derived these pairs by rule from the database's reactions. Any PMIDs belong to those reactions, and may not test the pair. Where INOH names a whole class, such as kinases, every member is listed, tested or not.

DVL1 has its phosphorylation controlled by CSNK1E [PMID 10517632, 10535959, 10656974, 11425858, 11818547, 12556519 and 3 more].